Ligand: Ins2
Organism: Mus musculus
Protein name: Insulin-2

Receptors in cell-cell communication lists:
- Insr (Insulin receptor): listed by Baccin 2020, CellChatDB v2, ConnectomeDB2025, Ding 2016, LIANA mouse consensus, NicheNet v1, OmniPath ligrecextra; INSULIN signalling; secreted signaling; KEGG: mmu04911; inferred from the human pair; stimulation; secreted ligand; curators' verdict: not expressed; PMID 24633815, 2550426, 15870194, 35177603, 20332342, 29512653, 21317886, 21743783, 23363978, 30197476, 22832498, 24296476, 8393875, 35289328, 36310231, 16956584, 23304064, 23223021, 31727777, 30356040, 29604334, 19902173, 23302862, 36171189, 22521887, 29061371, 18988627, 26245346, 33293421, 36181268, 31436533, 1654905, 31206703, 26374090, 35074483, 34208786, 11278498, 29069585, 23331499, 25092300, 19752148, 32483339
- Igf1r (Insulin-like growth factor 1 receptor): listed by Baccin 2020, ConnectomeDB2025, LIANA mouse consensus, NicheNet v1; inferred from the human pair; predicted; secreted ligand; curators' verdict: not expressed; PMID 1851182
- Lrp2 (Low-density lipoprotein receptor-related protein 2): listed by Baccin 2020, LIANA mouse consensus, NicheNet v1; predicted; secreted ligand; curators' verdict: not expressed; PMID 9773776
- E9QNX9: listed by OmniPath ligrecextra; stimulation; PMID 1851182, 23331499, 32275863, 18988627
- Folr1 (Folate receptor alpha): listed by NicheNet v1; predicted